Pentose phosphate pathway in Saccharomyces cerevisiae (strain YJM789) (Baker's yeast)

Class: Carbohydrate degradation

Sub-pathway: D-ribose 5-phosphate from D-ribulose 5-phosphate (non-oxidative stage)
Step 1 of 1: Ribose-5-phosphate isomerase, gene RKI1, UniProt A6ZNU5, EC 5.3.1.6
  aldehydo-D-ribose 5-phosphate = D-ribulose 5-phosphate [RHEA:14657]
  Location: Cytoplasm

Sub-pathway: D-ribulose 5-phosphate from D-glucose 6-phosphate (oxidative stage)
Step 2 of 3: 6-phosphogluconolactonase 3, gene SOL3, UniProt A6ZT71, EC 3.1.1.31
  6-phospho-D-glucono-1,5-lactone + H2O = 6-phospho-D-gluconate + H(+) [RHEA:12556]
  Location: Cytoplasm. Nucleus
